Pathway: vanillyl-alcohol degradation
Organism: Pseudomonas sp. (strain ATCC 19151)

Class: Xenobiotic degradation

Member: Vanillate O-demethylase oxygenase subunit, gene vanA, UniProt P12609, EC 1.14.13.82
  vanillate + NADH + O2 + H(+) = 3,4-dihydroxybenzoate + formaldehyde + NAD(+) + H2O [RHEA:13021]
  Cofactors: [2Fe-2S] cluster, Fe cation
Member: Vanillate O-demethylase oxidoreductase, gene vanB, UniProt P12580, EC 1.14.13.-
  Cofactors: FMN
